cirsiliol
Homo sapiens, Comparative Toxicogenomics Database, MeSH C039824

Cirsiliol results in decreased activity of protein:
- CYP1A1, CYP1B1 (PMID 21482471)

Cirsiliol results in increased expression of mRNA:
- CYP1A1, CYP1B1 (PMID 19601638)

Interactions in context:
- CYP1A1 protein results in increased metabolism of cirsiliol (PMID 19601638)
- CYP1B1 protein results in increased metabolism of cirsiliol (PMID 19601638)
